# PURG
Organism: Homo sapiens
Identifier: Q9UJV8
Protein name: Purine-rich element-binding protein gamma

Regulation collected from pathway and interaction resources:
- FOXP3 (Forkhead box protein P3) regulates transcription of PURG [HTRIdb; PMID 20554955]

Intercellular roles and location: intracellular